Slc2a2 (MGI:MGI:1095438)
Organism: Mus musculus
Type: Gene Ontology causal activity model

Annotated activities:
- Slc2a2 has D-glucose transmembrane transporter activity [PMID 15601832]
- Slc2a2 acts causally upstream of or within carbohydrate transport [PMID 15601832]
Other statements:
- Slc2a2 (located in apical plasma membrane (part of yolk sac)) [PMID 19841136]
- Slc2a2 (located in brush border) [PMID 15601832]
- Slc2a2 (located in cell-cell junction) [PMID 17928203]
- Slc2a2 (located in plasma membrane (part of type B pancreatic cell; part of pancreas)) [PMID 14702043]
- Slc2a2 (located in plasma membrane) [PMID 12921743]